Transcription factor: run (runt)
Species: Drosophila melanogaster
Database: DroID transcription factor to gene interactions

Targets from modENCODE-24-JAN-11 (678):
prtp, lab, sca, ph-p, CG33632, FBgn0033342, CG12849, Egfr, Nek2, p53, GalT1, ago, Mlc-c, CG8414, Bdp1, CG4455, Axn, CG7564, La, vg, msi, emc, CG6707, DnaJ-H, CIAPIN1,
ftz, cal1, bun, CG14427, Prp39, mRpL53, CG3857, Cul1, Nup153, sens-2, gprs, aurA, jar, CG8112, CG9436, sol, CG14339, E(spl)m4-BFM, HERC2, CG14691, Rme-8, dan, CG42245, TRAM, CG3149,
ND-SGDH, Skp2, Gk2, U4-U6-60K, CG42724, Ptpmeg2, hh, Shrm, laza, Meics, Ctl2, Dscam1, Actn, Lztr1, CG12159, RpL7A, hkb, CG31637, nvy, CG15480, CtBP, Jon65Ai, RhoBTB, D19B, CG33672,
cv, Taf8, MED22, mus201, Asx, CG30159, Pgam5, Ugalt, amos, CG15892, TfAP-2, aPKC, DCX-EMAP, Polr2H, Ankle2, Smr, l(3)psg2, DIP1, seq, CG7879, Fem-1, CG1416, sdk, cpa, opa,
Brca2, Atg1, srp, CG2321, Cnot4, CG9328, Ptr, tld, grnd, Surf4, CycB, CG33155, CheA84a, sn, eff, Asator, sad, p115, dally, c12.1, beta'COP, Nrg, en, CG18661, Frl,
Ide, eIF3c, CG7386, CG10628, Dus2, CG3281, cg, MFS14, chif, Sfmbt, CG7518, aop, B52, RanBPM, CG34376, upd2, PolrMT, sbm, CG4382, CG4702, kipf, Prp31, l(3)mbt, Axs, CG13287,
Evi5, D19A, drk, psq, Sec61alpha, Mettl2, E(spl)m5-HLH, slmb, mdu, flip, Trmt6, Ca-alpha1T, rt, disco, CG12420, CG9784, odd, CG4645, Lim1, PsGEF, abd-A, Mis12, sut1, Mob2, CycT,
CG15742, CG12581, Gpdh1, Ac3, caup, sob, CG10286, Vps26, Ser, chic, Ent2, SdhAL, Rpn1, Sp1, wake, hid, Dtg, Psc, DUBAI, CG9254, Tpi, Dlc90F, CG18476, Dll, insc,
Sox14, Rala, RhoGAP68F, Rbcn-3B, dpp, Agpat4, RpS28b, shg, jvl, CG7382, fzr, CREG, Ama, Vps2, halo, Pgi, kmr, vari, Scr, Rfk, CG31223, CG3942, CG18132, stet, Mvk,
CG13850, EMC3, mib1, zld, PAN3, mir-bft, TBPH, Prim1, ckn, ac, ato, Csp, CG43658, Doc1, FBgn0033359, Epg5, CG12237, CG13982, CG30349, c12.2, bowl, E(spl)m7-HLH, Cyp1, ems, alien,
oxt, E(Pc), Pitslre, CG4612, mthl2, Acp36DE, Nubp2, mid, RhoGAP18B, CG18540, Coq8, wdn, Mvl, neur, CG31612, Tmep, Slc25A46a, CG4042, CG9630, Pdk1, Nrt, B4, Miro, FBgn0000054, CG12129,
mira, H15, CG31710, CG15891, CG14111, pnut, zen, CG14785, CG8128, Mgat2, mad2, Peritrophin-A, hyx, larp, Rab4, Tbce, CG5004, hrg, Trxr1, CG10324, bou, Ddrgk1, nudE, DIP-epsilon, Rcd-1,
CG6833, Rtnl1, Trc8, Bacc, CG17327, mir-9a, MRP, bora, Tom, CG42239, Hsp60A, brk, Exo84, fus, Lk6, abs, clu, Fbxl4, dx, hrm, Dus4, tral, mRpL2, CG5793, hry,
phtm, CG6420, lin, CG4293, Tpr2, CG4968, blot, CG5390, CG43736, ph-d, Dpy-30L1, REPTOR, Sfxn2, Kpc1, FBgn0005630, eIF3m, nesd, pio, Bgb, Idh3b, Dr, Rrp46, CG1324, l(3)neo38, dikar,
CG14787, numb, sti, ktub, nerfin-1, Syx6, CG13894, tll, lncRNA:CR30055, CG7394, Mks1, prd, Pex13, Antp, CG10914, Kpc2, CDase, r2d2, ssp2, step, CG5916, flfl, nahoda, CG10802, Ptp99A,
Dfd, UQCR-6.4, scw, for, mRpS31, Tango5, sni, CG13807, CG31523, Sap130, CG17219, toc, CG9084, l(3)05822, dpn, CG6244, CG12991, raskol, Notum, sas, CG5013, prod, CG4497, CG9168, CG4049,
Akap200, FBgn0035411, gro, rdx, Sf3b2, Argk1, CG13895, CG3862, CG9107, Msh6, Pino, CG12128, mip130, CG6094, IKKbeta, PIG-Wb, mir-14, CG43980, Taf4, Iswi, Tmem18, Mes2, CG9302, gsb, btsz,
CG16813, PIG-L, FBgn0086899, RpS26, CG42542, SoxN, Vsp37A, CG17097, tup, CG10283, zf30C, ND-MNLL, CG15124, mir-9b, CG5439, Rcd1, CG11791, mir-9c, CG32447, CG2224, Orai, scyl, Arf6, CG32812, stx,
EMC10, ham, CG10492, Orc4, sm, RpS21, CG45263, Orc5, SNCF, CG6565, Arp2, CG13239, Mdh1, ras, psidin, HmgZ, U2A, Hml, FBgn0001981, bur, Chrac-14, noc, mrt, btd, usp,
Pop1, danr, shot, drongo, TM9SF3, CG10274, HisRS, Act5C, Ucp4C, CG8155, CG33136, Paip2, grn, Ugt36A1, pros, CG13484, kay, upd1, HmgD, Rh5, Edem1, mRpS16, Hyls1, Septin4, CG1344,
Cpsf160, osa, Smg5, hzg, ZnT41F, SF1, CG3587, FBgn0037010, shn, Pka-R2, Mcm10, Adss, Non2, NetA, Dp, Sirt1, dock, lncRNA:CR9162, Gga, trbl, Mvb12, Awh, phu, Naa35, slv,
Cad74A, jeb, Cdc42, ush, pzg, PGAP1, mew, Bet5, CG5002, Irp-1B, CG6424, CG14621, wntD, Vha16-1, Su(H), eIF2Bbeta, Atox1, grh, tant, Hph, sba, CG32486, Herp, FoxK, l(3)07882,
CG18599, Rho1, gsb-n, CG9953, E(spl)malpha-BFM, tou, a, CG12974, RpS28a, Mrtf, cic, CG13921, slp1, ced-6, CG14561, CG14506, Nup44A, DCTN4-p62, Mabi, P58IPK, Sec61gamma, Cep164, MEP-1, D12, CG17065,
spas, CG12379, Pih1D1, Prp40, CG8861, fsd, wech, lolal, nej, Rab11, Oscillin, Ucp4B, Mic26-27, Rx, CG8323, RIC-3, loaf, zfh1, CG3253, CG30389, CG1407, AGO1, APC4, l(3)73Ah, Taf13,
Naus, not, ImpL2, FBgn0005592, RtGEF, CG6592, Zn72D, CG3815, Lrpprc2, MagR, fax, Rcc1, CG4627, Dus3, CBP, ss, CG14641, l(1)G0320, Galphaq, cl, CG43759, CG7083, CG13365, Hrb87F, indra,
CG14244, CG31141, CG3655, CG10804, CG4678, Jra, Ugt316A1, l(1)sc, alpha4GT1, Ppa, yem, G6P, Ocho, CG32163, MCU, Unc-115a, E(spl)mbeta-HLH, Myo31DF, AQP, CG16959, inv, spi, akirin, Zasp52, CG3104,
CG11247, CG31301, CG2006, pea, CG13653, Brms1, CG11122, Pex19, nrv2, rogdi, lqfR, eve, CCT3, vnd, Eglp4, eEF1gamma, IntS4, Brd, Try29F, CG32037, mars, GlcT, Sou, sick, HP5,
e(y)3, mld, run
